kinetensin
Sus scrofa, Comparative Toxicogenomics Database, MeSH C048812

Effects on cell and tissue processes:
- [deoxynivalenol affects regulation of cellular metabolic process] which results in increased abundance of kinetensin metabolite, in Intestinal Mucosa, Cell Line (PMID 35307453)
